Organism: Homo sapiens
Source: HGNC, mainclass

Members (15):
1. AMH, GDF1, GDF10, GDF11, GDF15, GDF2, GDF3, GDF5, GDF6, GDF7, GDF9, LEFTY1, LEFTY2, MSTN, NODAL

Category: Transforming growth factor beta superfamily